Candidate Homo sapiens genes, from OCR of the figure and alias matching: LGR4, RP6, BMP2, BMP4
Candidate Mus musculus genes, from OCR of the figure and alias matching: Mp, Lgr4, Bmp2, Bmp4

Caption: Diagram of norrin as a multifunctional ligand for three receptors/binding proteins. Norrin binds to LGR4, which is also the receptor for R-spondin proteins. LGR4 presumably cooperates with Frizzled (Fzl) receptors activated by Wnt ligands to promote the internalization of LRP5/6, leading to increases in β-catenin levels and the expression of downstream Wnt pathway genes. Norrin also interacts directly with Fzl4 and an auxiliary membrane protein Tspan12 to promote LRP5/6 internalization and to increase β-catenin levels. In addition, norrin binds to BMP2/4 to block the activation of type I and II BMP receptors, leading to decreases in downstream Smad activities. Mutations in humans associated with Norrie disease result in diverse phenotypes probably because of differential activation of Wnt signaling mediated by LGR4 or Fzl4 as well as differential BMP antagonistic activities.
Paper: Multi-functional norrin is a ligand for the LGR4 receptor. Cheng Deng, et al. J Cell Sci. 2013 May 1;126(9):2060-2068. PMC3666258, F5
Pathway figure: Diagram of norrin as a multifunctional ligand for three receptors/binding proteins
